MNXR201616: glucoside 3-dehydrogenase (cytochrome c)

Reaction: 2 Fe(II)-[cytochrome c] (MNXM1090057) + a 3-dehydro-D-glucoside (MNXM743507) = 2 Fe(III)-[cytochrome c] (MNXM1090881) + a D-glucoside (MNXM731052)
Not balanced or not checked.
Compounds:
- Fe(II)-[cytochrome c] (MNXM1090057; rheaG:10350)
- a 3-dehydro-D-glucoside (MNXM743507; chebi:145017), C6H9O6*, charge 0, SMILES [*]OC1O[C@H](CO)[C@@H](O)C(=O)[C@H]1O
- Fe(III)-[cytochrome c] (MNXM1090881; rheaG:14399)
- a D-glucoside (MNXM731052; chebi:35436), C6H11O6*, charge 0, SMILES [*]OC1O[C@H](CO)[C@@H](O)[C@H](O)[C@H]1O
EC numbers: 1.1.2.11 (glucoside 3-dehydrogenase (cytochrome c))

The same reaction in each source database:
- Rhea 71659: a D-glucoside + 2 Fe(III)-[cytochrome c] = a 3-dehydro-D-glucoside + 2 Fe(II)-[cytochrome c] + 2 H(+)
